Pseudomonas imipenem beta-lactamase PIB-1 hypothetical protein (PA5542)

Organism: Pseudomonas aeruginosa PAO1
Location: Unknown
General function: response to antibiotic, carbapenem catabolic process
Specific function: beta-lactamase activity